MNXR193693: reaction in the MetaNetX namespace

Reaction: UDP + alpha-D-Glc-(1->2)-beta-D-Glc-(1->3)-alpha-D-GlcNAc-PP-Und + H(+) = UDP-alpha-D-glucose + beta-D-Glc-(1->3)-alpha-D-GlcNAc-di-trans,octa-cis-undecaprenyl diphosphate
Mass and charge balanced.
Compounds:
- UDP (MNXM1102128; chebi:58223), C9H11N2O12P2, charge -3, SMILES O=C1C=CN([C@@H]2O[C@H](COP(=O)([O-])OP(=O)([O-])[O-])[C@@H](O)[C@H]2O)C(=O)N1
- alpha-D-Glc-(1->2)-beta-D-Glc-(1->3)-alpha-D-GlcNAc-PP-Und (MNXM1132749; metacycM:CPD-24120), C75H123NO22P2, charge -2, SMILES CC(=O)N[C@H]1[C@@H](OP(=O)([O-])OP(=O)([O-])OC/C=C(/C)CC/C=C(/C)CC/C=C(/C)CC/C=C(/C)CC/C=C(/C)CC/C=C(/C)CC/C=C(/C)CC/C=C(/C)CC/C=C(\C)CC/C=C(\C)CCC=C(C)C)O[C@H](CO)[C@@H](O)[C@@H]1O[C@@H]1O[C@H](CO)[C@@H](O)[C@H](O)[C@H]1O[C@H]1O[C@H](CO)[C@@H](O)[C@H](O)[C@H]1O
- H(+) (MNXM1; mnx:PROTON), H, charge 1, SMILES [H+]
- UDP-alpha-D-glucose (MNXM1364019; chebi:58885), C15H22N2O17P2, charge -2, SMILES O=C1C=CN([C@@H]2O[C@H](COP(=O)([O-])OP(=O)([O-])O[C@H]3O[C@H](CO)[C@@H](O)[C@H](O)[C@H]3O)[C@@H](O)[C@H]2O)C(=O)N1
- beta-D-Glc-(1->3)-alpha-D-GlcNAc-di-trans,octa-cis-undecaprenyl diphosphate (MNXM1364287; chebi:73986), C69H113NO17P2, charge -2, SMILES CC(=O)N[C@H]1[C@@H](OP(=O)([O-])OP(=O)([O-])OC/C=C(/C)CC/C=C(/C)CC/C=C(/C)CC/C=C(/C)CC/C=C(/C)CC/C=C(/C)CC/C=C(/C)CC/C=C(/C)CC/C=C(\C)CC/C=C(\C)CCC=C(C)C)O[C@H](CO)[C@@H](O)[C@@H]1O[C@@H]1O[C@H](CO)[C@@H](O)[C@H](O)[C@H]1O
EC numbers: 2.4.1

The same reaction in each source database:
- MetaCyc RXN-22144: UDP-alpha-D-glucose + beta-D-Glc-(1->3)-alpha-D-GlcNAc-PP-Und => alpha-D-Glc-(1->2)-beta-D-Glc-(1->3)-alpha-D-GlcNAc-PP-Und + UDP + H+
